Vps28 (MGI:MGI:1914164)
GO-CAM causal activity model. Organism: Mus musculus.

Annotated activities:
- Vps28 has protein binding [physical interaction: PMID 11591653]
Other statements:
- Vps28 (located in cytosol) [sequence orthology: GO_REF:0000008]
- Vps28 (located in endosome) [sequence orthology: GO_REF:0000008]